3-Hydroxycyclohexanone (cpd02066) in ModelSEED biochemistry

formula C6H10O2, charge 0, mass 114.0; SMILES O=C1CCCC(O)C1; InChIKey TWEVQGUWCLBRMJ-UHFFFAOYSA-N

Synonyms: 3-hydroxycyclohexan-1-one

KEGG C03228; MetaCyc 3-HYDROXYCYCLOHEXANONE; ChEBI 17611

Consumed in:
- 3-Hydroxycyclohexanone + A <=> Dihydroresorcinol + AH2 (rxn06343, EC 1.1.99.26)
- 3-Hydroxycyclohexanone + Acceptor <=> Dihydroresorcinol + Donor-H2 (rxn17756, EC 1.1.99.26)
- 3-Hydroxycyclohexanone + Sulfur-Acceptors <=> 3 H+ + Dihydroresorcinol + Donor-H2 (rxn49019)